ethanol degradation II (PWY66-21)

Organism: Pseudomonas aeruginosa PAO1
Source: PAMDB

Reactions of these enzymes among the pathway's metabolites:
1. acetate + ATP + coenzyme A => acetyl-CoA + AMP + diphosphate; enzyme: acetyl-coenzyme A synthetase acetate-CoA ligase (acsB), probable acetyl-coa synthetase (PA3568)

Proteins:
alcohol dehydrogenase (Zn-dependent) (PA2119); probable alcohol dehydrogenase (Zn-dependent) (PA2158); probable alcohol dehydrogenase (Zn-dependent) (PA2188); probable alcohol dehydrogenase (Zn-dependent) (PA2275); S-(hydroxymethyl)glutathione dehydrogenase (frmA, PA3629); probable alcohol dehydrogenase (Zn-dependent) (PA4097); alcohol dehydrogenase (adhA, PA5427); 3-Oxopropanoate dehydrogenase (bauC, PA0130); probable aldehyde dehydrogenase (PA0219); probable aldehyde dehydrogenase (PA0366); probable aldehyde dehydrogenase (PA0747); probable aldehyde dehydrogenase (PA1027); probable aldehyde dehydrogenase (PA1601); probable aldehyde dehydrogenase (PA2125); probable aldehyde dehydrogenase (PA2217); probable aldehyde dehydrogenase (PA2378); probable aldehyde dehydrogenase (PA3504); 7-alpha-hydroxysteroid dehydrogenase (hdhA, PA4022); probable aldehyde dehydrogenase (PA4073); probable aldehyde dehydrogenase (PA4189); probable aldehyde dehydrogenase (PA4899); Gamma-glutamyl-gamma-aminobutyraldehyde dehydrogenase (puuC, PA5312); acetyl-coenzyme A synthetase acetate-CoA ligase (acsB, PA4733); Acetyl-coenzyme A synthetase (acs, PA0887); probable acetyl-coa synthetase (PA3568)

Metabolites:
ATP; coenzyme+A; acetyl-CoA; diphosphate; AMP; H2O; acetate; NAD+; ethanol; acetaldehyde; NADH; H+